Reaction: AH2 = H2 + A
Not balanced or not checked.
Compounds:
- AH2 (MNXM1102421; seedM:cpd11610)
- H2 (MNXM1108018; chebi:18276), H2, charge 0, SMILES [H][H]
- A (MNXM35; chebi:13193), H4*, charge 0, SMILES [H][*]([H])([H])[H]

The same reaction in each source database:
- ModelSEED: A + H2 = AH2

Names: hydrogen:(acceptor) oxidoreductase; R07182; hydrogenase (acceptor)
EC numbers: 1.12.99.6 (hydrogenase (acceptor))
Source identifiers: ModelSEED rxn07201
MetaNetX MNXR189365
